Reaction: NADH + H+ + L-Xylo-3-hexulose <-> NAD+ + Galactitol (SABIO-RK)

Trichoderma reesei: L-arabinitol 4-dehydrogenase (EC 1.1.1.12), lad1 (Q96V44). Source: The metabolic role and evolution of L-arabinitol 4-dehydrogenase of Hypocrea jecorina (PMID 15128296).
  - Galactitol + NAD+ => NADH + L-Xylo-3-hexulose + H+; rate law Michaelis-Menten; recombinant; pH 8.6, 25 °C; kcat 0.0438 ± 0.0033 s^-1, concentration(NAD+) 0.00025 M, concentration(Galactitol) 0 to 0.2 M, Vmax 1.2e-08 ± 1e-09 mol s^-1 g^-1, kcat/Km(Galactitol) 0.76 ± 0.18 M^-1 s^-1, Km(Galactitol) 0.06 ± 0.01 M
  - L-Xylo-3-hexulose + NADH + H+ => NAD+ + Galactitol; rate law Michaelis-Menten; recombinant; pH 7, 25 °C; kcat/Km(L-Xylo-3-hexulose) 8.67 ± 2.14 M^-1 s^-1, Km(L-Xylo-3-hexulose) 0.081 ± 0.01 M, concentration(L-Xylo-3-hexulose) 0 to 0.1 M, concentration(NADH) 0.0002 M, kcat 0.6772 ± 0.0837 s^-1, Vmax 1.97e-07 ± 2.4e-08 mol s^-1 g^-1